Left side:
- N-acetyl-L-isoleucine [N-acetyl-L-isoleucinate]: CHEBI:133735; formula C8H14NO3, charge -1; SMILES CC[C@H](C)[C@H](NC(C)=O)C(=O)[O-]
- H2O [water]: CHEBI:15377; formula H2O, charge 0; SMILES O
Right side:
- L-isoleucine [L-isoleucine zwitterion]: CHEBI:58045; formula C6H13NO2, charge 0; SMILES CC[C@H](C)[C@H]([NH3+])C(=O)[O-]
- acetate: CHEBI:30089; formula C2H3O2, charge -1; SMILES CC(=O)[O-]
Reaction SMILES (left to right): CC[C@H](C)[C@H](NC(C)=O)C(=O)[O-].[H]O[H]>>CC[C@H](C)[C@H]([NH3+])C(=O)[O-].CC(=O)[O-]
Status: approved, chemically balanced.

Enzymes curated in Swiss-Prot (10 proteins, 10 organisms):
- Mus musculus (Mouse): Pter, N-acetyltaurine hydrolase (Q60866; physiological direction left-to-right; experimental; PMID:39112712)
- Bos taurus (Bovine): PTER, N-acetyltaurine hydrolase (A6QLJ8; physiological direction left-to-right; by similarity)
- Danio rerio (Zebrafish) (Brachydanio rerio): pter, N-acetyltaurine hydrolase (Q0P3Z2; physiological direction left-to-right; by similarity)
- Homo sapiens (Human): PTER, N-acetyltaurine hydrolase (Q96BW5; physiological direction left-to-right; by similarity)
- Pongo abelii (Sumatran orangutan) (Pongo pygmaeus abelii): PTER, N-acetyltaurine hydrolase (Q5R5E9; physiological direction left-to-right; by similarity)
- Rattus norvegicus (Rat): Pter, N-acetyltaurine hydrolase (Q63530; physiological direction left-to-right; by similarity)
- Salmo salar (Atlantic salmon): pter, N-acetyltaurine hydrolase (B5X4Y9; physiological direction left-to-right; by similarity)
- Tetraodon nigroviridis (Spotted green pufferfish) (Chelonodon nigroviridis): pter, N-acetyltaurine hydrolase (Q4RWX9; physiological direction left-to-right; by similarity)
- Xenopus laevis (African clawed frog): pter, N-acetyltaurine hydrolase (Q7SZS2; physiological direction left-to-right; by similarity)
- Xenopus tropicalis (Western clawed frog) (Silurana tropicalis): pter, N-acetyltaurine hydrolase (A9JTS9; physiological direction left-to-right; by similarity)

Literature: PMID:39112712

These participants make up RHEA:81119: N-acetyl-L-isoleucine + H2O = L-isoleucine + acetate
Gene Ontology function: GO:0004046 aminoacylase activity
Specific form of: an N-acyl-L-amino acid + H2O = an L-alpha-amino acid + a carboxylate (RHEA:15565)
